Organism: Homo sapiens

Regulation collected from pathway and interaction resources:
CDK1 (Cyclin-dependent kinase 1) activates [this gene product] [RLIMS-P, SIGNOR, Sparser; PMID 27030811, 27057639]
CREB1 (Cyclic AMP-responsive element-binding protein 1) induces transcription of [this gene product] [Pavlidis2021; PMID 25607216]
FOXP3 (Forkhead box protein P3) regulates transcription of [this gene product] [HTRIdb; PMID 20554955]
MYC (Myc proto-oncogene protein) induces transcription of [this gene product] [SIGNOR; PMID 26049753]
Binding partners, no direction known: AASDHPPT [HINT, HuRI, IntAct; PMID 19615732, 33961781, 25416956, 32296183]; ATXN7L3 [HINT, HuRI; PMID 19615732, 33961781, 35271311]

Intercellular roles and location: intracellular
SIGNOR pathways: Acute Myeloid Leukemia

Target: USP22
Identifier: Q9UPT9
Protein name: Ubiquitin carboxyl-terminal hydrolase 22